Arogenate dehydratase/prephenate dehydratase

Organism: Arabidopsis thaliana

Subunits:
Arogenate dehydratase/prephenate dehydratase 2, chloroplastic (ADT2, UniProt Q9SSE7), EC 4.2.1.51; 4.2.1.91. Converts the prephenate produced from the shikimate-chorismate pathway into phenylalanine.
Arogenate dehydratase 3, chloroplastic (ADT3, UniProt Q9ZUY3), EC 4.2.1.91. Converts the prephenate produced from the shikimate-chorismate pathway into phenylalanine. Together with GCR1 and GPA1, required for blue light-mediated synthesis of phenylpyruvate and subsequently of phenylalanine (Phe), in etiolated seedlings.
Arogenate dehydratase/prephenate dehydratase 6, chloroplastic (ADT6, UniProt Q9SGD6), EC 4.2.1.51; 4.2.1.91. Converts the prephenate produced from the shikimate-chorismate pathway into phenylalanine.
Arogenate dehydratase/prephenate dehydratase 1, chloroplastic (ADT1, UniProt Q9SA96), EC 4.2.1.51; 4.2.1.91. Converts the prephenate produced from the shikimate-chorismate pathway into phenylalanine.

Reactions catalysed:
Prephenate + Hydrogen Ion => Water + Carbon dioxide + 2-Oxo-3-phenylpropanoic acid (Mixture oxo and keto)
L-Arogenate + Hydrogen Ion => Carbon dioxide + Water + L-Phenylalanine